ELOA2: pathway-derived functional interactions
Reactome functional interaction network. Organism: Homo sapiens.

- ELOA2 is functionally linked, without direction, to [same complex, shared input] AFF4, CCNH, CCNK, CCNT1, CCNT2, CDC73, CDK12, CDK7, CDK9, CTDP1, CTR9, EAF1, EAF2, ELL, ELOB, ELOC, ERCC2, ERCC3, GTF2F1, GTF2F2, GTF2H1, GTF2H2, GTF2H3, GTF2H4, GTF2H5, IWS1, LEO1, MLLT1, MLLT3, MNAT1, NELFA, NELFB, NELFCD, NELFE, PAF1, POLR2A, POLR2B, POLR2C, POLR2D, POLR2E, POLR2F, POLR2G, POLR2H, POLR2I, POLR2J, POLR2K, POLR2L, RTF1, SKIC8, SSRP1, SUPT16H, SUPT4H1, SUPT5H, SUPT6H, TCEA1.